SynGO synapse annotation of Stxbp1
Organism: Mus musculus
Type: Gene Ontology causal activity model
Rationale: Using GFP knock-in mice, the authors show that munc18-1 accumulates in boutons/nerve terminals and collocalizes with the vesicle cluster. In FRAP experiments, a significant fraction of the protein was found to be in the immobile fraction (40%), probably via binding to syntaxin (half of the immobile fraction). Experimental description: Cells: "Generation of Munc18-1-Venus knockin mice" Knockin: " a genomic sequence 5' of, and including, exon 20 of the munc18-1 gene from 129/Sv embryonic stem (ES) cell DNA, was subcloned using PCR into pGEM-T Easy (Promega)," Annotation against mouse is correct!

Annotated activities:
1. activity of Stxbp1 [cell-based assay, confocal microscopy, knockout, microscopy: PMID 24590174]
   occurs in: extrinsic component of presynaptic membrane (part of hippocampal formation) [PMID 24590174]

Gene products: Stxbp1